# Uridine 5'-diphosphoglucose disodium
KEGG drug D07738
Also called: Cogalactoisomerase sodium salt; Bivitox (TN); Toxepasi (TN)

[Properties]
- Formula: C15H22N2O17P2. 2Na
- Exact mass: 610.0189
- Mol weight: 610.27

[Efficacy]
- Hepatoprotectant

[Cross-references]
- CAS: 28053-08-9
- PubChem: 51092034
- LigandBox: D07738
- NIKKAJI: J263.481C
